PSMD2 (Homo sapiens): relations recorded in PhosphoSitePlus

PSMD2 has its phosphorylation controlled by MAP4K1 [PMID 17323924, 19413330, 19664995, 19690332, 20068231, 21044959 and 15 more]; MAP4K2 [PMID 17323924, 19413330, 19664995, 19690332, 20068231, 21044959 and 15 more]; NEK6 [PMID 17323924, 19413330, 19664995, 19690332, 20068231, 21044959 and 15 more]; PIM1 [PMID 17323924, 19413330, 19664995, 19690332, 20068231, 21044959 and 15 more]; PIM2 [PMID 17323924, 19413330, 19664995, 19690332, 20068231, 21044959 and 15 more]; PIM3 [PMID 17323924, 19413330, 19664995, 19690332, 20068231, 21044959 and 15 more]; PRKACA [PMID 17323924, 19413330, 19664995, 19690332, 20068231, 21044959 and 15 more].